Pathway figure: Drosophila JAK-STAT pathway in blood cell formation and immunity
Paper: The Drosophila JAK-STAT pathway in blood cell formation and immunity. Ismaël Morin-Poulard, et al. JAKSTAT. 2013 Jul 1;2(3):e25700. PMC3772119
Text mining of the figure suggests these Homo sapiens genes: LAT, GAA, BCL6

Caption: Figure 1. The JAK-STAT signaling pathway in Drosophila melanogaster. (A) Activation of JAK-STAT signaling. Binding of either cytokine, Unpaired (Upd1, 2, and 3), to the type I cytokine receptor Domeless activates trans-phosphorylation of the JAK kinase Hopscotch (Hop) and Dome phosphorylation, creating a docking site for STAT (Stat92E). Hop-phosphorylated STAT forms dimers which translocate into the nucleus and activate target genes via binding to TTCN(3–4)GAA sites. The green box in Dome corresponds to the cytokine binding domain (CBM), the blue box to a conserved region between Lat/Et and Dome (LDHR), the fibronectin III (Fn III) motifs are in red, the signal peptide in yellow and the intra-cytoplasmic region in gray. (B) Negative regulation of JAK-STAT signaling. Lat/Et acts as a dominant negative Dome co-receptor. Suppressor of cytokine signaling (SOCS) (Socs36E, Socs44A) prevents Stat92E recruitment onto the receptor. Protein inhibitors of activated STAT (PIAS) and PTP61F inhibit Stat92E function. Sumoylation of Stat92E has a repressive role in the regulation of the JAK-STAT pathway in Drosophila. BCL6 (Ken and Barbie, marked Ken) and NURF compete with Stat92E for binding to DNA.
